EC 4.3.3.7: 4-hydroxy-tetrahydrodipicolinate synthase (BRENDA) (part 2 of 6)
Reaction: pyruvate + L-aspartate-4-semialdehyde = (2S,4S)-4-hydroxy-2,3,4,5-tetrahydrodipicolinate + H2O

Pearce, F.G.; Perugini, M.A.; McKerchar, H.J.; Gerrard, J.A. Dihydrodipicolinate synthase from Thermotoga maritima (2006), Biochem. J., 400, 359-366.
Organisms: Thermotoga maritima
Protein: dapA (Q9X1K9)
Natural substrates and products: (S)-aspartate 4-semialdehyde + pyruvate -> dihydrodipicolinate + H2O (catalyses the branch point in lysine biosynthesis)
Inhibitors (-): not inhibited by (S)-lysine, suggesting that feedback control of the lysine biosynthetic pathway evolves later in the bacterial lineage
Subunits: tetramer (4 * 33800, calculated from sequence)
Molecular weight: 33800 Da (4 * 33800, calculated from sequence); 133000 Da (sedimentation equilibrium analysis)
Thermal stability: 90 °C (7 h, 40% loss of activity. When the enzyme is incubated at 90°C in 8M urea, 60% of the activity is lost after 90 min)
Crystal structure: the X-ray crystal structure is described
Names used: DHDPS

Kefala, G.; Evans, G.; Griffin, M.D.; Devenish, S.R.; Perugini, M.A.; Gerrard, J.A.; Weiss, M.S.; Dobson, R.C. Crystal structure and kinetic study of dihydrodipicolinate synthase from Mycobacterium tuberculosis (2008), Biochem. J., 411, 351-360.
Organisms: Mycobacterium tuberculosis, Mycobacterium tuberculosis H37Rv
Protein: dapA (P9WP25) [Mycobacterium tuberculosis, Mycobacterium tuberculosis H37Rv]
Crystal structure: three-dimensional structure is determined and refined at 2.28 A resolution [Mycobacterium tuberculosis]
Cloning: dapA gene (Rv2753c) is cloned and expressed in Escherichia coli [Mycobacterium tuberculosis]
Names used: DHDPS [Mycobacterium tuberculosis]; Rv2753c [Mycobacterium tuberculosis]

Mitsakos, V.; Dobson, R.C.; Pearce, F.G.; Devenish, S.R.; Evans, G.L.; Burgess, B.R.; Perugini, M.A.; Gerrard, J.A.; Hutton, C.A. Inhibiting dihydrodipicolinate synthase across species: Towards specificity for pathogens? (2007), Bioorg. Med. Chem. Lett., 18, 842-844.
Organisms: Escherichia coli, Mycobacterium tuberculosis, Staphylococcus aureus
Protein: methicillin-resistant [Staphylococcus aureus]
Inhibitors (-): (2R,6S)-piperidine-2,6-dicarboxylic acid (20 mM, 49% inhibition) [Escherichia coli]; (2R,6S)-piperidine-2,6-dicarboxylic acid (20 mM, 43% inhibition; 20 mM, 77% inhibition) [Mycobacterium tuberculosis]; (2R,6S)-piperidine-2,6-dicarboxylic acid (20 mM, 51% inhibition) [Staphylococcus aureus]; 4-oxo-1,4-dihydropyridine-2,6-dicarboxylic acid [Escherichia coli]; 4-oxo-1,4-dihydropyridine-2,6-dicarboxylic acid (20 mM, 73% inhibition) [Mycobacterium tuberculosis]; 4-oxo-1,4-dihydropyridine-2,6-dicarboxylic acid (20 mM, 83% inhibition) [Staphylococcus aureus]; cis-(1SS,3R5S)-3,5-thiomorpholinedicarboxylic acid, dimethyl ester, 1-oxide (20 mM, 8% inhibition) [Escherichia coli, Mycobacterium tuberculosis]; cis-(1SS,3R5S)-3,5-thiomorpholinedicarboxylic acid, dimethyl ester, 1-oxide (20 mM, 10% inhibition) [Staphylococcus aureus]; dimethyl (2R,6S)-piperidine-2,6-dicarboxylate (20 mM, 92% inhibition) [Escherichia coli]; dimethyl (2R,6S)-piperidine-2,6-dicarboxylate (20 mM, 24% inhibition; 20 mM, 99% inhibitione) [Mycobacterium tuberculosis]; dimethyl (2R,6S)-piperidine-2,6-dicarboxylate (20 mM, 58% inhibition) [Staphylococcus aureus]; dimethyl (3R,5R)-thiomorpholine-3,5-dicarboxylate (20 mM, 12% inhibition) [Escherichia coli]; dimethyl (3R,5R)-thiomorpholine-3,5-dicarboxylate (20 mM, 19% inhibition) [Mycobacterium tuberculosis]; dimethyl (3R,5R)-thiomorpholine-3,5-dicarboxylate 1,1-dioxide (20 mM, 14% inhibition) [Escherichia coli]; dimethyl (3R,5R)-thiomorpholine-3,5-dicarboxylate 1,1-dioxide (20 mM, 6% inhibition; 20 mM, 7% inhibition) [Mycobacterium tuberculosis]; dimethyl (3R,5R)-thiomorpholine-3,5-dicarboxylate 1-oxide (20 mM, 7% inhibition) [Mycobacterium tuberculosis, Staphylococcus aureus]; dimethyl (3R,5S)-thiomorpholine-3,5-dicarboxylate (20 mM, 35% inhibition) [Escherichia coli]; dimethyl (3R,5S)-thiomorpholine-3,5-dicarboxylate (20 mM, 23% inhibition) [Mycobacterium tuberculosis]; dimethyl (3R,5S)-thiomorpholine-3,5-dicarboxylate 1,1-dioxide (20 mM, 19% inhibition; 20 mM, 6% inhibition) [Mycobacterium tuberculosis]; dimethyl 4-oxo-1,4-dihydropyridine-2,6-dicarboxylate [Escherichia coli]; dimethyl 4-oxo-1,4-dihydropyridine-2,6-dicarboxylate (20 mM, 84% inhibition) [Mycobacterium tuberculosis]; dimethyl 4-oxo-1,4-dihydropyridine-2,6-dicarboxylate (20 mM, 88% inhibition) [Staphylococcus aureus]; dimethyl pyridine-2,6-dicarboxylate (20 mM, 5% inhibition) [Escherichia coli]; dimethyl pyridine-2,6-dicarboxylate (20 mM, 13% inhibition) [Mycobacterium tuberculosis]; pyridine-2,6-dicarboxylic acid [Escherichia coli]; pyridine-2,6-dicarboxylic acid (20 mM, 75% inhibition; 20 mM, 80% inhibition) [Mycobacterium tuberculosis]; pyridine-2,6-dicarboxylic acid (20 mM, 67% inhibition) [Staphylococcus aureus]; trans-(1SS,3R5S)-3,5-thiomorpholinedicarboxylic acid, dimethyl ester, 1-oxide (20 mM, 20% inhibition) [Escherichia coli]; trans-(1SS,3R5S)-3,5-thiomorpholinedicarboxylic acid, dimethyl ester, 1-oxide (20 mM, 14% inhibition; 20 mM, 22% inhibition) [Mycobacterium tuberculosis]; trans-(1SS,3R5S)-3,5-thiomorpholinedicarboxylic acid, dimethyl ester, 1-oxide (20 mM, 12% inhibition) [Staphylococcus aureus]
Application: medicine (development of species-specific inhibitors of DHDPS as potential antibacterials) [Staphylococcus aureus, Escherichia coli, Mycobacterium tuberculosis]
Names used: DHDPS [Escherichia coli, Mycobacterium tuberculosis]

Varisi, V.A.; Medici, L.O.; van der Meer, I.; Lea, P.J.; Azevedo, R.A. Dihydrodipicolinate synthase in opaque and floury maize mutants (2007), Plant Sci., 173, 458-467.
Organisms: Zea mays
Protein: wild-type and four high-lysine maize mutants (Oh43o1, Oh43o2, Oh43fl1 and Oh43fl2)
Inhibitors (-): Lys (strong inhibition)
Source tissue: seed (highest activities are observed at 16 and 20 days after pollination, followed by a major decline at 24 days after pollination)
Names used: DHDPS

Devenish, S.R.; Gerrard, J.A.; Jameson, G.B.; Dobson, R.C. The high-resolution structure of dihydrodipicolinate synthase from Escherichia coli bound to its first substrate, pyruvate (2008), Acta Crystallogr. Sect. F, 64, 1092-1095.
Organisms: Escherichia coli
Protein: dapA (P0A6L2)
Natural substrates and products: (S)-aspartate 4-semialdehyde + pyruvate -> dihydrodipicolinate + H2O
Substrates and products: (S)-aspartate 4-semialdehyde + pyruvate -> dihydrodipicolinate + H2O (biosynthesis of (S)-lysine and meso-diaminopimelate)
Specific activity: attempt to examine the specificity of the active site of DHDPS, co-crystallization with the substrate analogue oxaloacetate, solution of the protein structure indicates that pyruvate rather than oxaloacetic acid bounds in the active site, decarboxylation of oxaloacetate not catalysed by DHDPS, rate of pyruvate production independent of DHDPS concentration, indicating that the decarboxylation of oxaloacetate is occurring by a spontaneous and enzyme-independent mechanism, confirmed by kinetic analysis
pH optimum: 7.6 (assay at, measured using a coupled assay with lactate dehydrogenase to detect pyruvate production)
Crystal structure: examination of the specificity of the active site of DHDPS, co-crystallization with the substrate analogue oxaloacetate, data-collection and refinement statistics
Cloning: expressed in Escherichia coli XL-1 Blue harbouring the plasmid pJG001
Names used: DHDPS

Dobson, R.C.; Atkinson, S.C.; Gorman, M.A.; Newman, J.M.; Parker, M.W.; Perugini, M.A. The purification, crystallization and preliminary X-ray diffraction analysis of dihydrodipicolinate synthase from Clostridium botulinum (2008), Acta Crystallogr. Sect. F, 64, 206-208.
Organisms: Clostridium botulinum
Crystal structure: crystallized in a number of forms, predominantly using PEG precipitants, estimated solvent content of 41%, best crystal diffracting to beyond 1.9 A resolution
Cloning: expressed in Escherichia coli, BL21 (DE3) strain carrying the Cbot-DHDPS gene (DapA)
Purification: gel filtration, SDS-PAGE
Application: pharmacology (enzyme structure guides design of novel therapeutics)
Names used: DHDPS

Burgess, B.R.; Dobson, R.C.; Dogovski, C.; Jameson, G.B.; Parker, M.W.; Perugini, M.A. Purification, crystallization and preliminary X-ray diffraction studies to near-atomic resolution of dihydrodipicolinate synthase from methicillin-resistant Staphylococcus aureus (2008), Acta Crystallogr. Sect. F, 64, 659-661.
Organisms: Staphylococcus aureus, Staphylococcus aureus MRSA252
Protein: dapA (Q6GH13) (methicillin-resistent MRSA252 strain) [Staphylococcus aureus, Staphylococcus aureus MRSA252]
Specific activity: archetypal subunit orientation in the crystal structure of other dihydrodipicolinate synthase enzymes not observed, structure refinement will provide information regarding the structural evolution of dihydrodipicolinate synthase and the design of antibiotics targeting lysine biosynthesis in Staphylococcus aureus [Staphylococcus aureus]
Crystal structure: X-ray data-collection statistics, best crystal diffracting to beyond 1.45 A resolution [Staphylococcus aureus]
Cloning: expressed in Escherichia coli BL21 (DE3), pET11a expression vector [Staphylococcus aureus]
Purification: gel filtration, SDS-PAGE [Staphylococcus aureus]
Application: pharmacology (structure of the enzyme guides the design of novel therapeutics against the methicillin-resistant pathogen) [Staphylococcus aureus]
Names used: MRSA-DHDPS [Staphylococcus aureus]

Rice, E.A.; Bannon, G.A.; Glenn, K.C.; Jeong, S.S.; Sturman, E.J.; Rydel, T.J. Characterization and crystal structure of lysine insensitive Corynebacterium glutamicum dihydrodipicolinate synthase (cDHDPS) protein (2008), Arch. Biochem. Biophys., 480, 111-121.
Organisms: Corynebacterium glutamicum
Protein: dapA (P19808)
Substrates and products: L-aspartate 4-semialdehyde + pyruvate -> dihydrodipicolinate + H2O (lysine insensitivity of dihydrodipicolinate synthase analyzed, catalytic lysine residue forms a Schiff base adduct with pyruvate, active site lysine residues (K176a, K176b))
Inhibitors (-): 3-Bromopyruvate (competitive inhibition, pyruvate as varied substrate); L-aspartate (competitive inhibition, L-aspartate 4-semialdehyde as varied substrate); L-aspartate 4-semialdehyde (uncompetitive inhibition by high concentrations of, no overcome by increasing pyruvate concentrations from 5 to 15 mM); L-lysine (lack of feedback inhibition, not regulated under normal physiological conditions); oxaloacetate (non-competitive inhibition, pyruvate as varied substrate); Succinic semialdehyde (uncompetitive inhibition, L-aspartate 4-semialdehyde as varied substrate)
IC50: 660 mM for L-lysine (5 mM pyruvate, addition of 0-716 mM lysine, lack of feedback inhibition)
KM: 0.32 mM for pyruvate (2.5 mM pyruvate replaced by 0.1-2 mM, no substrate inhibition observed at high concentrations of pyruvate); 0.63 mM for L-aspartate 4-semialdehyde (reaction mixture includes 100 mM Tris-HCl, 2.5 mM pyruvate, 0.05-0.1 microg dihydrodipicolinate synthase and 0.2 mM NADPH, from 5.6 to 22.4 mM plots deviate from typical Michaelis-Menten kinetics, increased concentration fits an uncompetitive substrate inhibition model)
kcat: 213 s-1 for L-aspartate 4-semialdehyde
Specific activity: structure in vicinity of the putative binding site for S-lysine indicates that the allosteric binding site in the Escherichia coli dihydrodipicolinate synthase does not exist in the enzyme of Corynebacterium glutamicum, difference of three non-conservative amino acids substitutions, explains lack of feedback inhibition by lysine in Corynebacterium glutamicum
Subunits: homotetramer (ribbons rendition of homotetramer in the crystal lattice shown)
Molecular weight: 73000 Da (approximating the size of two DHDPS proteins interacting to form a dimer); 158000 Da (native protein, gel filtration, homotetramer predicted)
Crystal structure: hanging drop method, data collection and refinement statistics, refinement resolution originally extended to 3.0 A, gradually increased to 2.5 A, and finally to 2.2 A, structural similarities to other dihydrodipicolinate synthase
Cloning: expressed in Escherichia coli STBL2, pET23b vector
Purification: gel filtration, SDS-PAGE
Names used: cDHDPS

Pearce, F.G.; Dobson, R.C.; Weber, A.; Lane, L.A.; McCammon, M.G.; Squire, M.A.; Perugini, M.A.; Jameson, G.B.; Robinson, C.V.; Gerrard, J.A. Mutating the tight-dimer interface of dihydrodipicolinate synthase disrupts the enzyme quaternary structure: toward a monomeric enzyme (2008), Biochemistry, 47, 12108-12117.
Organisms: Escherichia coli
Protein: dapA (P0A6L2)
Substrates and products: (S)-aspartate 4-semialdehyde + pyruvate -> dihydrodipicolinate + H2O (role of Tyr107 residue, located at the tight-dimer interface between two monomers, participates in a catalytic triad of residues during catalysis)
Inhibitors (-): (S)-lysine (partial mixed inhibition with respect to (S)-aspartate 4-semialdehyde, partial non-ncompetitive inhibition with respect to pyruvate in wild-type and in Y107W mutant, Y107W mutant still retains over 25% of uninhibited activity, even at high inhibitor concentrations compared to the wild-type enzyme retaining less than 10% of normal activity)
KM: 0.11 mM for (S)-aspartate 4-semialdehyde (wild-type); 0.16 mM for pyruvate (Y107F mutant); 0.26 mM for pyruvate (wild-type); 0.39 mM for (S)-aspartate 4-semialdehyde (Y107W mutant); 0.58 mM for (S)-aspartate 4-semialdehyde (Y107F mutant); 1.5 mM for pyruvate (Y107W mutant)
kcat: 6.5 s-1 for (S)-aspartate 4-semialdehyde (Y107W mutant); 10.8 s-1 for (S)-aspartate 4-semialdehyde (Y107F mutant); 124 s-1 for (S)-aspartate 4-semialdehyde (wild-type)
Specific activity: role of Tyr107 residue in determining the quaternary structure, structural, biophysical, and kinetic studies of the Y107W mutant, catalytic ability and apparent melting temperature reduced by the mutation, tetrameric quaternary structure critical to control specificity, heat stability, and intrinsic activity
Variants: Y107F (mutant, site-directed mutagenesis); Y107W (mutant, site-directed mutagenesis)
Subunits: homotetramer (wild-type, mixture of primarily monomer and tetramer in solution determined for mutant form Y107W, hydrodynamic properties of Y107W oligomers calculated by sedimentation velocity analyses)
Molecular weight: 31290 Da (monomer size of mutant Y107W, deduced from sequence); 31310 Da (monomer size of wild-type, mass spectrometry); 31320 Da (monomer size of mutant Y107W, mass spectrometry); 64000 Da (dimer size of mutant Y107W, analytical ultracentrifugation); 123000 Da (tetramer size of mutant Y107W, analytical ultracentrifugation); 125300 Da (tetramer size of wild-type protein, mass spectrometry, mutant form Y107W reveals a mixture of primarily monomer and tetramer in solution); 125400 Da (tetramer size of mutant Y107W, mass spectrometry)
pH optimum: 8 (assay at)
Temperature optimum: 30 °C (assay at)
Crystal structure: mutant Y107W, hanging-drop vapor diffusion method, diffraction to beyond 2.0 A resolution, data collection and refinement statistics, solid-state structure of the mutant enzyme largely unchanged
Cloning: expressed in Escherichia coli, pJG001 plasmid for site-directed mutagenesis, mutant Y107W expressed in dapA-negative strain AT997r-
Purification: gel filtration
Names used: DHDPS

Phenix, C.P.; Palmer, D.R. Isothermal titration microcalorimetry reveals the cooperative and noncompetitive nature of inhibition of Sinorhizobium meliloti L5-30 dihydrodipicolinate synthase by (S)-lysine (2008), Biochemistry, 47, 7779-7781.
Organisms: Sinorhizobium meliloti, Sinorhizobium meliloti L5-30
Protein: dapA (Q07607) (L5-30) [Sinorhizobium meliloti, Sinorhizobium meliloti L5-30]
Inhibitors (-): (S)-lysine (no significant conformational change between the pyruvate-bound and (S)-lysine-bound enzyme, presence of substrate has substantial effect on the nature of enzyme-inhibitor association, solvent plays a key role in binding of inhibitor) [Sinorhizobium meliloti]
Specific activity: titration of (S)-lysine into buffered solutions of MosA protein in the presence or absence of saturating amounts of pyruvate, thermodynamic data for (S)-Lysine binding to MosA protein, non-competitive mechanism with substrate-dependent differences in the energetics of inhibitor binding [Sinorhizobium meliloti]
Names used: DHDPS [Sinorhizobium meliloti]; MosA protein [Sinorhizobium meliloti]

Boughton, B.A.; Griffin, M.D.; ODonnell, P.A.; Dobson, R.C.; Perugini, M.A.; Gerrard, J.A.; Hutton, C.A. Irreversible inhibition of dihydrodipicolinate synthase by 4-oxo-heptenedioic acid analogues (2008), Bioorg. Med. Chem., 16, 9975-9983.
Organisms: Escherichia coli
Protein: dapA (P0A6L2)
Substrates and products: L-aspartate 4-semialdehyde + pyruvate -> dihydrodipicolinate + H2O (substrate protection and inhibition experiments)
Inhibitors (-): (2E)-4-oxohept-2-enedioic acid; (2E,5E)-4-oxohepta-2,5-dienedioic acid; diethyl (2E)-4-oxohept-2-enedioate; diethyl (2E,5E)-4-oxohepta-2,5-dienedioate; inhibition studies by using 4-oxo-heptenedioic acid analogues, determination of second-order rate constants of inactivation, substrate co-incubation studies show that the inhibitors act at the active-site, interaction analyzed by mass spectrometry, sites of enzyme alkylation determined
Ki: 1.63 mM for (2E,5E)-4-oxohepta-2,5-dienedioic acid (more potent than the corresponding mono-ene inhibitors); 4.95 mM for diethyl (2E,5E)-4-oxohepta-2,5-dienedioate (best inhibitor); 10.9 mM for diethyl (2E)-4-oxohept-2-enedioate (mono-ene inhibitor); 32.4 mM for (2E)-4-oxohept-2-enedioic acid (mono-ene inhibitor)
Specific activity: substrate protection experiments, inhibition by alkylation the active-site lysine residue (Lys161) and a surface cysteine residue, slower alkylation of other cysteine residues with lower surface accessibility, co-incubation of the enzyme with the inhibitors in the presence of pyruvate protect against active-site alkylation and cysteine residues
Names used: DHDPS

Boughton, B.A.; Dobson, R.C.; Gerrard, J.A.; Hutton, C.A. Conformationally constrained diketopimelic acid analogues as inhibitors of dihydrodipicolinate synthase (2008), Bioorg. Med. Chem. Lett., 18, 460-463.
Organisms: Escherichia coli
Protein: dapA (P0A6L2)
Substrates and products: (S)-aspartate 4-semialdehyde + pyruvate -> dihydrodipicolinate + H2O (diketopimelic acid derivatives designed as mimics of the acyclic enzyme-bound condensation product of (S)-aspartate 4-semialdehyde and pyruvate, inhibition analysis)
Inhibitors (-): 2,2'-benzene-1,3-diylbis(oxoacetic acid); dimethyl 2,2'-benzene-1,3-diylbis[(hydroxyimino)ethanoate]; new constrained inhibitors of DHDPS identified and tested, time-dependent inhibition and substrate protection, dimethyl 2,2'-benzene-1,3-diylbis[(hydroxyimino)ethanoate] discovered as a relatively potent inhibitor of DHDPS enzyme, validates constrained acyclic-intermediate model as a potential inhibitor lead, modifications of the aromatic ring are possible and may result in improvements in activity
Ki: 0.33 mM for dimethyl 2,2'-benzene-1,3-diylbis[(hydroxyimino)ethanoate] (15% inhibition at 1 mM, binding with the active site lysine residue, kinetic analysis corresponds to slow-binding model of inhibition); 2.96 mM for 2,2'-benzene-1,3-diylbis(oxoacetic acid) (49% inhibition at 5 mM, mimics the substrate pyruvate, binding with the active site lysine residue, slow inhibition)
Names used: DHDPS

Phenix, C.P.; Nienaber, K.; Tam, P.H.; Delbaere, L.T.; Palmer, D.R. Structural, functional and calorimetric investigation of MosA, a dihydrodipicolinate synthase from Sinorhizobium meliloti l5-30, does not support involvement in rhizopine biosynthesis (2008), ChemBioChem, 9, 1591-1602.
Organisms: Sinorhizobium meliloti, Sinorhizobium meliloti L5-30
Protein: dapA (Q07607) (L5-30) [Sinorhizobium meliloti, Sinorhizobium meliloti L5-30]
Natural substrates and products: L-aspartate 4-semialdehyde + pyruvate -> dihydrodipicolinate + H2O [Sinorhizobium meliloti, Sinorhizobium meliloti L5-30]
Substrates and products: L-aspartate 4-semialdehyde + pyruvate -> dihydrodipicolinate + H2O (isothermal titration calorimetry (ITC) to study Schiff base formation between an enzyme and its substrate, pyruvate condenses with an active site lysine residue (Lys161 in MosA)) [Sinorhizobium meliloti, Sinorhizobium meliloti L5-30]
Inhibitors (-): 2-oxobutyrate (forms a Schiff base with MosA protein, competitive inhibition) [Sinorhizobium meliloti]
Specific activity: analysis of ability of rhizopines to interact with MosA protein in the presence and absence of methyl donors, no methyltransferase activity observed in the presence of scyllo-inosamine and S-adenosylmethionine (SAM), presence of rhizopine compounds does not affect kinetics of dihydrodipicolinate synthesis [Sinorhizobium meliloti]
Temperature optimum: 25 °C (isothermal titration microcalorimetry at) [Sinorhizobium meliloti]
Crystal structure: structure of MosA protein solved to 1.95 A resolution, data collection and refinement statistics [Sinorhizobium meliloti]
Names used: DHDPS [Sinorhizobium meliloti]; MosA protein [Sinorhizobium meliloti]

Wolterink-van Loo, S.; Levisson, M.; Cabrieres, M.C.; Franssen, M.C.; van der Oost, J. Characterization of a thermostable dihydrodipicolinate synthase from Thermoanaerobacter tengcongensis (2008), Extremophiles, 12, 461-469.
Organisms: Caldanaerobacter subterraneus subsp. tengcongensis
Protein: dapA (Q8RBI5) (DSM 15242T, JCM11007)
Natural substrates and products: (S)-aspartate 4-semialdehyde + pyruvate -> dihydrodipicolinate + H2O
Substrates and products: (S)-aspartate 4-semialdehyde + pyruvate -> dihydrodipicolinate + H2O (characterization of thermostable enzyme features, substrate specificity tested, activity measurements at elevated temperature of 60°C)
Inhibitors (-): (S)-lysine (increasing amounts of (S)-lysine (0-200 mM) added, not inhibited under physiological conditions, binding site of the allosteric inhibitor lysine appears not to be conserved)
Ki: 4.7 mM for (S)-lysine (180 mM, at 60°C)
KM: 0.38 mM for (S)-aspartate 4-semialdehyde (by adding 20 mM pyruvate, at 60°C); 0.85 mM for pyruvate (by adding 2 mM (S)-aspartate 4-semialdehyde, at 60°C); 0.92 mM for (S)-aspartate 4-semialdehyde (modeled with substrate inhibition, at 60°C)
Specific activity: specific activity relatively high even at 30°C, structural model reveals that the active site is well conserved
Subunits: tetramer (similar to oligomeric states of other homologous enzyme)
Molecular weight: 34000 Da (size of monomer inccluding His-tag, calculated from sequence); 150000 Da (native protein, gel filtration)
pH optimum: 8 (specific condensation of pyruvate and (S)-aspartate 4-semialdehyde optimally at)
pH range: 4-8 (activity analyzed at)
Temperature optimum: 85 °C (specific condensation of pyruvate and (S)-aspartate 4-semialdehyde optimally at, assay performed at 60°C, structural model reveals that the active site is well conserved)
Temperature range: 30-90 °C (activity analyzed at)
Thermal stability: 90 °C (3 h at)
Cloning: expressed in Escherichia coli BL21(DE3), pET24d vector
Purification: gel filtration
Names used: DHDPS

Girish, T.S.; Sharma, E.; Gopal, B. Structural and functional characterization of Staphylococcus aureus dihydrodipicolinate synthase (2008), FEBS Lett., 582, 2923-2930.
Organisms: Staphylococcus aureus, Staphylococcus aureus COL
Protein: dapA (Q5HG25) [Staphylococcus aureus, Staphylococcus aureus COL]
Natural substrates and products: (S)-aspartate 4-semialdehyde + pyruvate -> dihydrodipicolinate + H2O [Staphylococcus aureus, Staphylococcus aureus COL]
Substrates and products: (S)-aspartate 4-semialdehyde + pyruvate -> dihydrodipicolinate + H2O (biosynthesis of (S)-lysine and meso-diaminopimelate, compounds of bacterial cell walls) [Staphylococcus aureus, Staphylococcus aureus COL]
Inhibitors (-): L-lysine (poor feedback inhibition by) [Staphylococcus aureus]
IC50: 225 mM for L-lysine (in presence of excess of substrates) [Staphylococcus aureus]
KM: 0.12 mM for pyruvate [Staphylococcus aureus]; 0.33 mM for (S)-aspartate 4-semialdehyde [Staphylococcus aureus]
Specific activity: quaternary structure different from other characterized homologues, dimer both in solution and in the crystal, catalytically important Lys-163 and the proton relay catalytic triad comprising Thr-46, Tyr-109 and Tyr-135 corresponds well with the enzyme homologue of Escherichia coli, deletion mutant lacking the three helical domains reveals a significant reduction in enzymatic activity, changes in the catalytic site upon pyruvate binding provide a structural basis for the ping-pong reaction mechanism, no feedback inhibition by lysine, free and substrate bound forms provide a structural rationale for catalytic mechanism, unique conformational features crucial for the design of specific non-competitive inhibitors [Staphylococcus aureus]
Subunits: homodimer (in solution and in the crystal, gel filtration, crystallization and dynamic light scattering experiments) [Staphylococcus aureus]
pH optimum: 8 (assay at) [Staphylococcus aureus]
Crystal structure: hanging-drop and sitting-drop method, solved in the native form and in complex with pyruvate at 2.3 A and 2.2 A resolution, respectively, single crystal grown in 2 M ammonium sulfate and 0.1 M Bis-Tris pH 6.5 used for data collection, processing and refinement statistics [Staphylococcus aureus]
Cloning: expressed in Escherichia coli BL21(DE3), full length dapA gene (DHDPS-FL) and C-terminal variant (DHDPS D228-295) lacking the three helical domains, pET22b vector [Staphylococcus aureus]
Purification: gel filtration [Staphylococcus aureus]
Application: pharmacology (enzyme structure analysis for design of novel therapeutics against bacterial pathogen) [Staphylococcus aureus]
Names used: DHDPS [Staphylococcus aureus]

Burgess, B.R.; Dobson, R.C.; Bailey, M.F.; Atkinson, S.C.; Griffin, M.D.; Jameson, G.B.; Parker, M.W.; Gerrard, J.A.; Perugini, M.A. Structure and evolution of a novel dimeric enzyme from a clinically important bacterial pathogen (2008), J. Biol. Chem., 283, 27598-27603.
Organisms: Staphylococcus aureus, Staphylococcus aureus MRSA252
Protein: dapA (Q6GH13) (methicillin-resistent MRSA252 strain) [Staphylococcus aureus, Staphylococcus aureus MRSA252]
Natural substrates and products: (S)-aspartate 4-semialdehyde + pyruvate -> dihydrodipicolinate + H2O [Staphylococcus aureus, Staphylococcus aureus MRSA252]
Substrates and products: (S)-aspartate 4-semialdehyde + pyruvate -> dihydrodipicolinate + H2O (mechanistic insight into catalysis, structural features, evolution of quaternary structure) [Staphylococcus aureus, Staphylococcus aureus MRSA252]
Inhibitors (-): (S)-aspartate 4-semialdehyde [Staphylococcus aureus]; insensitivity to lysine inhibition [Staphylococcus aureus]
Ki: 0.07 mM for (S)-aspartate 4-semialdehyde (substrate inhibition) [Staphylococcus aureus]
KM: 0.11 mM for pyruvate (similar to those of DHDPS enzyme of Escherichia coli) [Staphylococcus aureus]; 0.22 mM for (S)-aspartate 4-semialdehyde (similar to those of DHDPS enzyme of Escherichia coli) [Staphylococcus aureus]
kcat: 70 s-1 for pyruvate (ping-pong kinetic mechanism) [Staphylococcus aureus]
Specific activity: mechanistic insight into catalysis, structural features and the evolution of quarternary structure, MRSA-DHDPS enzyme exists in a monomer-dimer equilibrium in solution, MRSA-DHDPS dimer is catalytically active [Staphylococcus aureus]
Crystal structure: atomic resolution at 1.45 A, crystal structure confirms the dimeric quarternary structure, reveals that the dimerization interface of the MRSA-DHDPS enzyme is more extensive in buried surface area and noncovalent contacts than the equivalent interface in tetrameric DHDPS enzymes from other bacterial species [Staphylococcus aureus]
Names used: MRSA-DHDPS [Staphylococcus aureus]

Dobson, R.C.; Griffin, M.D.; Devenish, S.R.; Pearce, F.G.; Hutton, C.A.; Gerrard, J.A.; Jameson, G.B.; Perugini, M.A. Conserved main-chain peptide distortions: a proposed role for Ile203 in catalysis by dihydrodipicolinate synthase (2008), Protein Sci., 17, 2080-2090.
Organisms: Escherichia coli
Protein: dapA (P0A6L2)
Natural substrates and products: (S)-aspartate 4-semialdehyde + pyruvate -> dihydrodipicolinate + H2O
Substrates and products: (S)-aspartate 4-semialdehyde + pyruvate -> dihydrodipicolinate + H2O (reaction mechanism and active site analyzed, inhibition by the substrate analog beta-hydroxypyruvate)
Inhibitors (-): (S)-lysine (allosteric inhibitor); 3-hydroxy-2-oxopropanoate (time-dependent inhibition, qualitatively followed by mass spectrometry, initial noncovalent adduct formation, followed by the slow formation of the covalent adduct)
Ki: 0.21 mM for 3-hydroxy-2-oxopropanoate (time-dependent inhibition, value similar to that of (S)-lysine)
Specific activity: role of beta-hydroxypruvate in regulating biosynthesis of dihydrodipicolinate unknown, crystal structure of DHDPS enzyme complexed with beta-hydroxypyruvate solved, active site shows the presence of the inhibitor covalently bound to Lys161, hydroxyl group of inhibitor is hydrogen-bonded to main-chain carbonyl of Ile203, evidence for a catalytic function played by this peptide unit, highly strained torsion angle conserved in active site of other homologous enzyme, points to critical role in catalysis
pH optimum: 8 (assay at)
Temperature optimum: 30 °C (assay at)
Crystal structure: in complex with beta-hydroxypyruvate, hanging drop vapor-diffusion method, data processing and refinement statistics
Cloning: expressed in Escherichia coli XL1-blue, pBluescript vector, recombinant protein
Purification: gel filtration
Names used: DHDPS

Padmanabhan, B.; Strange, R.W.; Antonyuk, S.V.; Ellis, M.J.; Hasnain, S.S.; Iino, H.; Agari, Y.; Bessho, Y.; Yokoyama, S. Structure of dihydrodipicolinate synthase from Methanocaldococcus jannaschii (2009), Acta Crystallogr. Sect. F, 65, 1222-1226.
Organisms: Methanocaldococcus jannaschii
Protein: dapA (Q57695)
Subunits: homotetramer (crystallography)
Crystal structure: by the oil-batch method at 291 K, to 2.2 A resolution. Belongs to space group P21 with unit-cell parameters a = 80.5 A, b = 76.5 A, c = 101.9 A, gamma = 106.9 A. The asymmetric unit contains four DHDPS molecules, forming a homotetramer with approximate 222 symmetry. The overall tertiary structure of DHDPS possesses a (beta/alpha)8-barrel fold (TIM barrel) with three additional alpha-helices (alpha9-alpha11) at the C-terminus of the chain. The beta-strands of the barrel form an intrinsic network of hydrogen-bonding interactions with the neighbouring beta-strands and are oriented in the same directions. The functional residue Lys161, which participates in Schiff-base formation, is located within the beta-barrel and the side chain of Tyr132 sits over this residue
Cloning: into the pET-21a expression vector and introduced into Escherichia coli Rosetta (DE3) strain
Purification: by gel filtration and ultrafiltration
Names used: DHDPS; dihydrodipicolinate synthase

Voss, J.E.; Scally, S.W.; Taylor, N.L.; Dogovski, C.; Alderton, M.R.; Hutton, C.A.; Gerrard, J.A.; Parker, M.W.; Dobson, R.C.; Perugini, M.A. Expression, purification, crystallization and preliminary X-ray diffraction analysis of dihydrodipicolinate synthase from Bacillus anthracis in the presence of pyruvate (2009), Acta Crystallogr. Sect. F, 65, 188-191.
Organisms: Bacillus anthracis, Bacillus anthracis Sterne
Protein: Q81WN7 (Sterne strain) [Bacillus anthracis, Bacillus anthracis Sterne]
Substrates and products: L-aspartate 4-semialdehyde + pyruvate -> dihydrodipicolinate + 2 H2O [Bacillus anthracis, Bacillus anthracis Sterne]
Specific activity: DHDPS purified in the presence of pyruvate yields a greater amount of recombinant enzyme with 22fold greater specific activity compared with the enzyme purified in the absence of substrate [Bacillus anthracis]; 1.5 µmol/min/mg (purified enzyme, recombinant enzyme in the absence of the substrate pyruvate) [Bacillus anthracis]; 2 µmol/min/mg (crude extract, recombinant enzyme in the absence of the substrate pyruvate) [Bacillus anthracis]; 12 µmol/min/mg (crude extract, recombinant enzyme in the presence of the substrate pyruvate) [Bacillus anthracis]; 33 µmol/min/mg (purified enzyme, recombinant enzyme in the presence of the substrate pyruvate) [Bacillus anthracis]
Crystal structure: in the presence of pyruvate, the hanging-drop vapour-diffusion method, at a resolution of 2.15 A. Crystals belong to space group P2(1)2(1)2(1), with unit-cell parameters a = 84.5, b = 124.6, c = 131.0 A, beta = 90.0 [Bacillus anthracis]
Cloning: PCR product ligated into pCRBluntII-TOPO and transformed into Escherichia coli One Shot TOP10. The dapA insert then amplified, the product, which now contains NdeI and BamHI restriction-endonuclease sites, ligated into pCR-BluntII-TOPO and transformed into Escherichia coli One Shot TOP10, which enables efficient ligation into an expression vector. DapA and linearized pET-11a ligated with T4 DNA ligase and transformed into Escherichia coli BL21(DE3) [Bacillus anthracis]
Purification: by gel filtration, recombinant enzyme in the absence of the substrate pyruvate (with a yield of 36.3%) and presence of the substrate pyruvate (with a yield of 98%) [Bacillus anthracis]
Names used: DapA [Bacillus anthracis]; DHDPS [Bacillus anthracis]; dihydrodipicolinate synthase [Bacillus anthracis]